Relations of Homo sapiens KLHL20 in Comparative Toxicogenomics Database, through Pathway Commons

KLHL20 is affected by (-)-epigallocatechin 3-gallate [PMID 22079256]; Copper [PMID 20971185]; Resveratrol [PMID 23557933]; Salinomycin [PMID 19682730]; Selenium [PMID 19244175]; Vitamin E [PMID 19244175]; aflatoxin B1 [PMID 27153756]; benzo[a]pyrene diol epoxide I [PMID 26238291]; bortezomib [PMID 20977926]; cobalt dichloride [PMID 19376846]; dexamethasone [PMID 25047013]; diethylstilbestrol [PMID 36621641]; dioxygen [PMID 26516004]; methyl methanesulfonate [PMID 23649840]; paracetamol [PMID 21420995]; potassium chromate [PMID 22079256]; valproic acid [PMID 23179753].